Pathway figure: Responsive metabolites in infected alfalfa leaves
Paper: Time-course metabolic profiling in alfalfa leaves under Phoma medicaginis infection. Qin Fan, et al. PLoS One. 2018;13(10):e0206641. PMC6205659, F4
Candidate Homo sapiens genes, from OCR of the figure and alias matching: PAEP

Caption: The black, red, blue, light blue and crimson full and dotted box indicates that metabolites were detected by GC-MS from the alfalfa leaves, and the dotted box presents significant regulated metabolites in the inoculated leaves compared with the controls (VIP>1.0 and p<0.05). Yellow dotted box indicates that the metabolites were not detected by GC-MS from the alfalfa leaves, but were involved in the corresponding pathway. Green dotted ovals indicates that the metabolic pathway was associated with the regulated metabolites. (VIP, the variable importance for the projection; PEP, phosphoenolpyruvate; TCA cycle, tricarboxylic acid cycle). Red color indicates that the compound was significantly upregulated at later infection stages. Blue color indicates that the compound was significantly downregulated at later infection stages. Light blue color indicates that the compound was significantly downregulated over time. Crimson color indicates that the compound was almost significantly upregulated over time.
